Organism: Photorhabdus luminescens subsp. laumondii TTO1
Source: RegPrecise 3
Regulator type: RNA regulatory element
Size: 1 genes in 1 operons
Method: comparative genomics reconstruction; positions are relative to the first gene's start codon

Regulated operons:
Operon ribB
  Element: CGGCATCTGTCGGGC... at -147 (score 101.8)
  ribB (plu3963): 3,4-dihydroxy-2-butanone 4-phosphate synthase

Regulon: FMN regulon
Biological process: Riboflavin biosynthesis
Effector: Flavin mononucleotide
Regulator family: RF00050
Regulog: FMN - Enterobacteriales
